EC 1.1.1.240: N-acetylhexosamine 1-dehydrogenase (BRENDA)
Reaction: N-acetyl-alpha-D-glucosamine + NAD+ = N-acetyl-D-glucosaminate + NADH + H+
Class: Oxidoreductases > Acting on the CH-OH group of donors > With NAD+ or NADP+ as acceptor
Synonyms: N-acetyl-D-hexosamine dehydrogenase, N-acetylhexosamine dehydrogenase

Protein:
- No. 53; Pseudomonas sp., Pseudomonas sp. No. 53 [Horiuchi 1989]

Natural substrates and products:
- N-acetyl-D-glucosamine + NAD+ -> N-acetyl-D-glucosaminate + NADH; Pseudomonas sp., Pseudomonas sp. No. 53 [Horiuchi 1989]

Substrates and products:
- N-acetyl-D-galactosamine + NAD+ -> N-acetyl-D-galactoseaminate + NADH; Pseudomonas sp., Pseudomonas sp. No. 53 [Horiuchi 1989]
- N-acetyl-D-mannosamine + NAD+ + H2O -> N-acetyl-D-mannosaminate + NADH + H+ (very poor substrate); Pseudomonas sp., Pseudomonas sp. No. 53 [Horiuchi 1989]

Cofactors:
- NAD+ (strictly specific for NAD+ as hydrogen acceptor); Pseudomonas sp. [Horiuchi 1989]

Metals and ions:
- not effected by Ca2+, Mg2+, Cd2+, Ni2+, Zn2+, Cu2+, Mn2+, Co2+; Pseudomonas sp. [Horiuchi 1989]
- Hg2+ (inhibitory); Pseudomonas sp. [Horiuchi 1989]

Inhibitors (-):
- NaN3 (weak); Pseudomonas sp. [Horiuchi 1989]
- SDS; Pseudomonas sp. [Horiuchi 1989]

KM:
- 0.24 mM for NAD+ (with N-acetyl-D-glucosamine as substrate); Pseudomonas sp. [Horiuchi 1989]
- 0.8 mM for N-acetyl-D-galactosamine; Pseudomonas sp. [Horiuchi 1989]
- 5.3 mM for N-acetyl-D-glucosamine; Pseudomonas sp. [Horiuchi 1989]

kcat:
- 655 s-1 for N-acetyl-D-glucosamine; Pseudomonas sp. [Horiuchi 1989]
- 932 s-1 for N-acetyl-D-galactosamine; Pseudomonas sp. [Horiuchi 1989]

Specific activity:
- 0.265 µmol/min/mg (crude extract); Pseudomonas sp. [Horiuchi 1989]
- 239 µmol/min/mg (purified enzyme); Pseudomonas sp. [Horiuchi 1989]

Subunits:
- tetramer (4 * 30000, SDS-PAGE, gel filtration); Pseudomonas sp. [Horiuchi 1989]

Molecular weight:
- 124000 Da (gel filtration); Pseudomonas sp. [Horiuchi 1989]
- 30000 Da (SDS-PAGE); Pseudomonas sp. [Horiuchi 1989]

pH optimum:
- 10; Pseudomonas sp. [Horiuchi 1989]

pH stability:
- 8-10.5 (most stable); Pseudomonas sp. [Horiuchi 1989]

Thermal stability:
- 45 °C (10 min, unstable below pH 5 and above pH 12); Pseudomonas sp. [Horiuchi 1989]
- 55 °C (10 min, stable); Pseudomonas sp. [Horiuchi 1989]
- 65 °C (10 min, 50% loss of activity); Pseudomonas sp. [Horiuchi 1989]
- 70 °C (10 min, complete loss of activity); Pseudomonas sp. [Horiuchi 1989]

Stability:
- stabilized against heating by 3 mM NAD+; Pseudomonas sp. [Horiuchi 1989]

Storage:
- -20°C, several months, without much loss of activity; Pseudomonas sp. [Horiuchi 1989]

References:
[Horiuchi 1989] Horiuchi, T.; Kurokawa, T. Purification and characterization of N-acetyl-D-hexosamine dehydrogenase from Pseudomonas sp. No. 53 (1989), Agric. Biol. Chem., 53, 1919-1925.